Ribonuclease H2 subunit A (gene RNASEH2A, UniProt Q2TBT5, BMDBP01595)

Organism: Bos taurus
Type: enzyme
EC: 3.1.26.4
General function: Replication, recombination and repair
Specific function: Catalytic subunit of RNase HII, an endonuclease that specifically degrades the RNA of RNA:DNA hybrids. Participates in DNA replication, possibly by mediating the removal of lagging-strand Okazaki fragment RNA primers during DNA replication. Mediates the excision of single ribonucleotides from DNA:RNA duplexes.

Associated metabolites
Magnesium; Manganese